Puromycin biosynthesis (KEGG pathway)

10 reactions in ModelSEED biochemistry, ordered through shared intermediates.

1. ATP + NAD <=> NADH + H+ + 3'-Keto-3'-deoxy-ATP
  R05668, rxn03938; EC 1.-.-.-
2. 3'-Keto-3'-deoxy-ATP => PPi + 3'-Keto-3'-deoxy-AMP
  R05669, rxn06949; EC 3.-.-.-; dG'0 -43.2 +/- 1.5 kcal/mol (dGPredictor)
3. 3'-Amino-3'-deoxy-AMP => 3'-Keto-3'-deoxy-AMP
  R05670, rxn03940; EC 2.-.-.-
4. L-Tyrosine + 3'-Amino-3'-deoxy-AMP <=> H2O + N6,N6,O-Trimethylpuromycin-5'-phosphate
  rxn03941, rxn03941
5. Acetyl-CoA + N6,N6,O-Trimethylpuromycin-5'-phosphate <=> CoA + H+ + N-Acetyl-N6,N6,O-tridemethylpuromycin-5'-phosphate
  R05672, rxn03942; EC 2.3.-.-; dG'0 -4.6 +/- 0.6 kcal/mol (eQuilibrator)
6. S-Adenosyl-L-methionine + N-Acetyl-N6,N6,O-tridemethylpuromycin-5'-phosphate <=> S-Adenosyl-homocysteine + H+ + N-Acetyl-N6,O-didemethylpuromycin-5'-phosphate
  R05673, rxn03943; EC 2.-.-.-
7. S-Adenosyl-L-methionine + N-Acetyl-N6,O-didemethylpuromycin-5'-phosphate <=> S-Adenosyl-homocysteine + H+ + N-Acetyl-O-demethylpuromycin-5'-phosphate
  R05674, rxn03944; EC 2.-.-.-
8. N-Acetyl-O-demethylpuromycin => N-Acetyl-O-demethylpuromycin-5'-phosphate
  R05675, rxn03945
9. S-Adenosyl-L-methionine + N-Acetyl-O-demethylpuromycin <=> S-Adenosyl-homocysteine + H+ + N-Acetylpuromycin
  R05676, rxn03946; EC 2.1.1.38
10. H2O + N-Acetylpuromycin <=> Acetate + Puromycin
  R05677, rxn03947; dG'0 -3.3 +/- 0.6 kcal/mol (eQuilibrator)

Contained in: Biosynthesis of secondary metabolites